Organism: Homo sapiens

Complexes listed under this subunit:
1. [this subunit] x2 [PDB; PDB:2pla]

Subunit: GPD1L